One subsystem of iCstrKCNa01FB23 (BioModels MODEL2304270005), a genome-scale metabolic model of Corynebacterium striatum: 83 reactions and 81 genes.

1. 4-amino-4-deoxychorismate synthase, EC 2.6.1.85
   Chorismate + L-Glutamine → 4-amino-4-deoxychorismate + L-Glutamate  (cytosol)
   Genes: WP_086891687

2. 4-aminobenzoate synthase, EC 4.1.3.38
   4-amino-4-deoxychorismate → 4-Aminobenzoate + H+ + Pyruvate  (cytosol)
   Genes: WP_086890763 or WP_086891307

3. Dihydropteroate synthase, EC 2.5.1.15
   4-Aminobenzoate + 6-hydroxymethyl-dihydropterin pyrophosphate → Dihydropteroate + Diphosphate  (cytosol)
   Genes: WP_086890700 or WP_086891633

4. Dihydrofolate synthase, EC 6.3.2.17
   ATP + Dihydropteroate + L-Glutamate → ADP + 7,8-Dihydrofolate + H+ + Phosphate  (cytosol)
   Genes: WP_086890874

5. Dihydrofolate reductase, EC 1.5.1.3
   7,8-Dihydrofolate + H+ + Nicotinamide adenine dinucleotide phosphate - reduced ⇌ Nicotinamide adenine dinucleotide phosphate + 5,6,7,8-Tetrahydrofolate  (cytosol)
   Genes: WP_086891775

6. Formate-tetrahydrofolate ligase, EC 6.3.4.3
   ATP + Formate + 5,6,7,8-Tetrahydrofolate → 10-Formyltetrahydrofolate + ADP + Phosphate  (cytosol)
   Genes: WP_086891399

7. Methenyltetrahydrofolate cyclohydrolase, EC 3.5.4.9
   H2O + 5,10-Methenyltetrahydrofolate ⇌ 10-Formyltetrahydrofolate + H+  (cytosol)
   Genes: WP_086891399 or WP_086892001

8. Glycine hydroxymethyltransferase, reversible, EC 2.1.2.1
   L-Serine + 5,6,7,8-Tetrahydrofolate ⇌ Glycine + H2O + 5,10-Methylenetetrahydrofolate  (cytosol)
   Genes: WP_086891688

9. 3-methyl-2-oxobutanoate hydroxymethyltransferase, EC 2.1.2.11
   3-Methyl-2-oxobutanoate + H2O + 5,10-Methylenetetrahydrofolate → 2-Dehydropantoate + 5,6,7,8-Tetrahydrofolate  (cytosol)
   Genes: WP_086890872

10. 2-dehydropantoate 2-reductase, EC 1.1.1.169
   2-Dehydropantoate + H+ + Nicotinamide adenine dinucleotide phosphate - reduced → Nicotinamide adenine dinucleotide phosphate + (R)-Pantoate  (cytosol)
   Genes: WP_086890707

11. Pantothenate synthase, EC 6.3.2.1
   Beta-Alanine + ATP + (R)-Pantoate → AMP + H+ + (R)-Pantothenate + Diphosphate  (cytosol)
   Genes: WP_086890706 or WP_086890871

12. Pantothenate kinase, EC 2.7.1.33
   ATP + (R)-Pantothenate → D-4'-Phosphopantothenate + ADP + H+  (cytosol)
   Genes: WP_086891689

13. Phosphopantothenate-cysteine ligase, EC 6.3.2.5
   D-4'-Phosphopantothenate + CTP + L-Cysteine → N-((R)-4-Phosphopantothenoyl)-L-cysteine + CMP + H+ + Diphosphate  (cytosol)
   Genes: WP_086892424

14. Phosphopantothenoylcysteine decarboxylase, EC 4.1.1.36
   N-((R)-4-Phosphopantothenoyl)-L-cysteine + H+ → CO2 + Pantetheine 4'-phosphate  (cytosol)
   Genes: WP_086892424

15. Pantetheine-phosphate adenylyltransferase, EC 2.7.7.3
   ATP + H+ + Pantetheine 4'-phosphate → Dephospho-CoA + Diphosphate  (cytosol)
   Genes: WP_086891472

16. Dephospho-CoA kinase, EC 2.7.1.24
   ATP + Dephospho-CoA → ADP + Coenzyme A + H+  (cytosol)
   Genes: WP_086891323

17. 4'-Phosphopantothenate:L-cysteine ligase, EC 6.3.2.5
   D-4'-Phosphopantothenate + ATP + L-Cysteine → N-((R)-4-Phosphopantothenoyl)-L-cysteine + AMP + H+ + Diphosphate  (cytosol)
   Genes: WP_086892424

18. Methylenetetrahydrofolate dehydrogenase (NADP), EC 1.5.1.5
   5,10-Methylenetetrahydrofolate + Nicotinamide adenine dinucleotide phosphate ⇌ 5,10-Methenyltetrahydrofolate + Nicotinamide adenine dinucleotide phosphate - reduced  (cytosol)
   Genes: WP_086892001

19. Methylenetetrahydrofolate dehydrogenase  NAD, EC 1.5.1.15
   5,10-Methylenetetrahydrofolate + Nicotinamide adenine dinucleotide → 5,10-Methenyltetrahydrofolate + Nicotinamide adenine dinucleotide - reduced  (cytosol)
   Genes: WP_086892001

20. Glutamyl-tRNA synthetase, EC 6.1.1.24
   ATP + L-Glutamate + TRNA (Glu) → AMP + L-Glutamyl-tRNA(Glu) + Diphosphate  (cytosol)
   Genes: WP_086892506

21. Glutamyl-tRNA reductase, EC 1.2.1.70
   L-Glutamyl-tRNA(Glu) + H+ + Nicotinamide adenine dinucleotide phosphate - reduced → L-Glutamate 1-semialdehyde + Nicotinamide adenine dinucleotide phosphate + TRNA (Glu)  (cytosol)
   Genes: WP_086892139

22. Glutamate-1-semialdehyde aminotransferase, EC 5.4.3.8
   L-Glutamate 1-semialdehyde ⇌ 5-Amino-4-oxopentanoate  (cytosol)
   Genes: WP_086892123

23. Porphobilinogen synthase, EC 4.2.1.24
   2 5-Amino-4-oxopentanoate → H+ + 2 H2O + Porphobilinogen  (cytosol)
   Genes: WP_086892136

24. O-Phospho-4-hydroxy-L-threonine:2-oxoglutarate aminotransferase, EC 2.6.1.52
   L-Glutamate + 2-Oxo-3-hydroxy-4-phosphobutanoate ⇌ 2-Oxoglutarate + O-Phospho-4-hydroxy-L-threonine  (cytosol)
   Genes: WP_086891783

25. Valine transaminase, EC 2.6.1.6
   2-Oxoglutarate + L-Valine ⇌ 3-Methyl-2-oxobutanoate + L-Glutamate  (cytosol)
   Genes: WP_086892372

26. Adenylate kinase, EC 2.7.4.3
   AMP + ATP ⇌ 2 ADP  (cytosol)
   Genes: WP_086892064

27. Adenylosuccinate synthase, EC 6.3.4.4
   L-Aspartate + GTP + IMP → N6-(1,2-Dicarboxyethyl)-AMP + GDP + 2 H+ + Phosphate  (cytosol)
   Genes: WP_086890657

28. Adenylsuccinate lyase, EC 4.3.2.2
   N6-(1,2-Dicarboxyethyl)-AMP ⇌ AMP + Fumarate  (cytosol)
   Genes: WP_086890748

29. 5-amino-6-(5-phosphoribosylamino)uracil reductase, EC 1.1.1.193
   5-Amino-6-(5'-phosphoribosylamino)uracil + H+ + Nicotinamide adenine dinucleotide phosphate - reduced → 5-Amino-6-(5'-phosphoribitylamino)uracil + Nicotinamide adenine dinucleotide phosphate  (cytosol)
   Genes: WP_086891269

30. Pyrimidine phosphatase, EC 3.1.3.-
   5-Amino-6-(5'-phosphoribitylamino)uracil + H2O → 4-(1-D-Ribitylamino)-5-aminouracil + Phosphate  (cytosol)

31. Riboflavin synthase, EC 2.5.1.78
   4-(1-D-Ribitylamino)-5-aminouracil + 3,4-dihydroxy-2-butanone 4-phosphate → 6,7-Dimethyl-8-(1-D-ribityl)lumazine + 2 H2O + Phosphate  (cytosol)
   Genes: WP_086891449 and WP_086891451

32. Riboflavin synthase, EC 2.5.1.9
   2 6,7-Dimethyl-8-(1-D-ribityl)lumazine → 4-(1-D-Ribitylamino)-5-aminouracil + Riboflavin  (cytosol)
   Genes: WP_086891449 and WP_086891451

33. Riboflavin kinase, EC 2.7.1.26
   ATP + Riboflavin → ADP + FMN + H+  (cytosol)
   Genes: WP_086891184 or WP_086891404

34. FMN adenylyltransferase, EC 2.7.7.2
   ATP + FMN + H+ → Flavin adenine dinucleotide oxidized + Diphosphate  (cytosol)
   Genes: WP_086891184

35. FMN reductase, EC 1.5.1.42
   FMN + H+ + Nicotinamide adenine dinucleotide - reduced → Reduced FMN + Nicotinamide adenine dinucleotide  (cytosol)
   Genes: WP_086890375 or WP_086890484 or WP_086891297

36. FMN reductase, EC 1.5.1.39
   FMN + H+ + Nicotinamide adenine dinucleotide phosphate - reduced → Reduced FMN + Nicotinamide adenine dinucleotide phosphate  (cytosol)
   Genes: WP_086890375 or WP_086891297

37. Carbamoyl-phosphate synthase (glutamine-hydrolysing), EC 6.3.5.5
   2 ATP + L-Glutamine + H2O + Bicarbonate → 2 ADP + Carbamoyl phosphate + L-Glutamate + 2 H+ + Phosphate  (cytosol)
   Genes: WP_086891462 or WP_086891463

38. Aspartate carbamoyltransferase, EC 2.1.3.2
   L-Aspartate + Carbamoyl phosphate → N-Carbamoyl-L-aspartate + H+ + Phosphate  (cytosol)
   Genes: WP_086891465

39. Dihydroorotase, EC 3.5.2.3
   (S)-Dihydroorotate + H2O ⇌ N-Carbamoyl-L-aspartate + H+  (cytosol)
   Genes: WP_086891464

40. Chorismate pyruvate lyase, EC 4.1.3.40
   Chorismate → 4-Hydroxybenzoate + Pyruvate  (cytosol)
   Genes: WP_086890494

41. Cyclic pyranopterin monophosphate synthase, EC 4.1.99.18
   GTP + H2O → Cyclic pyranopterin monophosphate + Diphosphate + 2 H+  (cytosol)
   Genes: WP_086891568 or (WP_086891566 and WP_086891568)

42. 3,4-Dihydroxy-2-butanone-4-phosphate synthase, EC 4.1.99.12
   D-Ribulose 5-phosphate → 3,4-dihydroxy-2-butanone 4-phosphate + Formate + H+  (cytosol)

43. Erythrose 4-phosphate dehydrogenase, EC 1.2.1.72
   D-Erythrose 4-phosphate + H2O + Nicotinamide adenine dinucleotide ⇌ 4-Phospho-D-erythronate + 2 H+ + Nicotinamide adenine dinucleotide - reduced  (cytosol)
   Genes: WP_086891444

44. Erythronate 4-phosphate (4per) dehydrogenase, EC 1.1.1.290
   4-Phospho-D-erythronate + Nicotinamide adenine dinucleotide ⇌ H+ + Nicotinamide adenine dinucleotide - reduced + 2-Oxo-3-hydroxy-4-phosphobutanoate  (cytosol)

45. Ferrochelatase, EC 4.99.1.1
   Fe2+ + Protoporphyrin → 2 H+ + Protoheme  (cytosol)
   Genes: WP_086891414

46. Folate reductase, EC 1.5.1.3
   Nicotinamide adenine dinucleotide phosphate - reduced + Folate → 7,8-Dihydrofolate + Nicotinamide adenine dinucleotide phosphate  (cytosol)
   Genes: WP_086891775

47. GTP cyclohydrolase I, EC 3.5.4.16
   GTP + H2O → 2-Amino-4-hydroxy-6-(erythro-1,2,3-trihydroxypropyl)dihydropteridine triphosphate + Formate + H+  (cytosol)
   Genes: WP_086890699

48. Alkaline phosphatase  Dihydroneopterin, EC 3.1.3.1
   2-Amino-4-hydroxy-6-(erythro-1,2,3-trihydroxypropyl)dihydropteridine triphosphate + 3 H2O → Dihydroneopterin + 2 H+ + 3 Phosphate  (cytosol)
   Genes: WP_086890523

49. Dihydroneopterin aldolase reversible, EC 4.1.2.25
   Dihydroneopterin ⇌ 6-hydroxymethyl dihydropterin + Glycolaldehyde  (cytosol)
   Genes: WP_086890701

50. Dihydroneopterin triphosphate pyrophosphatase, EC 3.6.1.67
   2-Amino-4-hydroxy-6-(erythro-1,2,3-trihydroxypropyl)dihydropteridine triphosphate + H2O → Dihydroneopterin monophosphate + H+ + Diphosphate  (cytosol)
   Genes: WP_086890510 or WP_086891371 or WP_086891609 or WP_086892305

51. Dihydroneopterin monophosphate dephosphorylase, EC 3.6.1.-
   Dihydroneopterin monophosphate + H2O → Dihydroneopterin + Phosphate  (cytosol)
   Genes: WP_086890510 or WP_086891371

52. GTP cyclohydrolase II (25drapp), EC 3.5.4.25
   GTP + 3 H2O → 2,5-Diamino-6-(ribosylamino)-4-(3H)-pyrimidinone 5'-phosphate + Formate + 2 H+ + Diphosphate  (cytosol)

53. Hydroxymethylpyrimidine kinase (ATP), EC 2.7.1.49
   4-Amino-5-hydroxymethyl-2-methylpyrimidine + ATP → 4-Amino-2-methyl-5-phosphomethylpyrimidine + ADP + 2 H+  (cytosol)
   Genes: WP_086891376 or WP_086892367

54. Phosphomethylpyrimidine kinase, EC 2.7.4.7
   4-Amino-2-methyl-5-phosphomethylpyrimidine + ATP + H+ → 2-Methyl-4-amino-5-hydroxymethylpyrimidine diphosphate + ADP  (cytosol)
   Genes: WP_086891376

55. Thiamine-phosphate diphosphorylase, EC 2.5.1.3
   2-Methyl-4-amino-5-hydroxymethylpyrimidine diphosphate + 4-Methyl-5-(2-phosphoethyl)-thiazole → Diphosphate + Thiamin monophosphate  (cytosol)
   Genes: WP_082254282

56. Thiamine-phosphate kinase, EC 2.7.4.16
   ATP + Thiamin monophosphate → ADP + Thiamine diphosphate  (cytosol)
   Genes: WP_086891478

57. Isochorismate synthase, EC 5.4.4.2
   Chorismate ⇌ Isochorismate  (cytosol)
   Genes: WP_086891497

58. Mannose 1 phosphate guanylyltransferase, EC 2.7.7.13
   GTP + H+ + D-Mannose 1-phosphate → GDP-D-mannose + Diphosphate  (cytosol)
   Genes: WP_086891861

59. Methionine adenosyltransferase, EC 2.5.1.6
   ATP + H2O + L-Methionine → S-Adenosyl-L-methionine + Phosphate + Diphosphate  (cytosol)
   Genes: WP_086891458

60. Uroporphyrinogen methyltransferase, EC 2.1.1.107
   2 S-Adenosyl-L-methionine + Uroporphyrinogen III → 2 S-Adenosyl-L-homocysteine + Dihydrosirohydrochlorin + H+  (cytosol)
   Genes: WP_086892467

61. Sirohydrochlorin dehydrogenase (NAD), EC 1.3.1.76
   Dihydrosirohydrochlorin + Nicotinamide adenine dinucleotide → H+ + Nicotinamide adenine dinucleotide - reduced + Sirohydrochlorin  (cytosol)
   Genes: WP_086892467

62. Sirohydrochlorin ferrochelatase, EC 4.99.1.4
   Fe2+ + Sirohydrochlorin → 3 H+ + Siroheme  (cytosol)
   Genes: WP_086892467

63. NAD kinase, EC 2.7.1.23
   ATP + Nicotinamide adenine dinucleotide → ADP + H+ + Nicotinamide adenine dinucleotide phosphate  (cytosol)
   Genes: WP_086891347

64. Nucleoside-diphosphate kinase (ATP:UDP), EC 2.7.4.6
   ATP + UDP ⇌ ADP + UTP  (cytosol)
   Genes: WP_034657564

65. UTP-glucose-1-phosphate uridylyltransferase (irreversible), EC 2.7.7.9
   D-Glucose 1-phosphate + H+ + UTP → Diphosphate + UDPglucose  (cytosol)
   Genes: WP_086891747

66. UDPglucose 6-dehydrogenase, EC 1.1.1.22
   H2O + 2 Nicotinamide adenine dinucleotide + UDPglucose → 3 H+ + 2 Nicotinamide adenine dinucleotide - reduced + UDP-D-glucuronate  (cytosol)
   Genes: WP_086890620

67. Nucleoside-diphosphate kinase (ATP:CDP), EC 2.7.4.6
   ATP + CDP ⇌ ADP + CTP  (cytosol)
   Genes: WP_034657564

68. Orotidine-5'-phosphate decarboxylase, EC 4.1.1.23
   H+ + Orotidine 5'-phosphate → CO2 + UMP  (cytosol)
   Genes: WP_086891461

69. UMP kinase, EC 2.7.4.4
   ATP + UMP ⇌ ADP + UDP  (cytosol)
   Genes: WP_049063482 or WP_086892415

70. Orotate phosphoribosyltransferase, EC 2.4.2.10
   Orotidine 5'-phosphate + Diphosphate ⇌ Orotate + 5-Phospho-alpha-D-ribose 1-diphosphate  (cytosol)
   Genes: WP_086890651

71. Nicotinic acid mononucleotide pyrophosphorylase, EC 6.3.4.21
   ATP + H2O + Nicotinate + 5-Phospho-alpha-D-ribose 1-diphosphate → ADP + Nicotinate D-ribonucleotide + Phosphate + Diphosphate  (cytosol)
   Genes: WP_086892351

72. Nicotinate-nucleotide adenylyltransferase, EC 2.7.7.18
   ATP + H+ + Nicotinate D-ribonucleotide ⇌ Deamino-NAD+ + Diphosphate  (cytosol)
   Genes: WP_086890894

73. Phosphomannomutase, EC 5.4.2.8
   D-Mannose 1-phosphate ⇌ D-Mannose 6-phosphate  (cytosol)
   Genes: WP_086891858 or WP_086892051

74. Pyruvate kinase, EC 2.7.1.40
   ADP + H+ + Phosphoenolpyruvate → ATP + Pyruvate  (cytosol)
   Genes: WP_086892003 or WP_086892379

75. O-succinylbenzoate-CoA synthase, EC 4.2.1.113
   2-Succinyl-6-hydroxy-2,4-cyclohexadiene-1-carboxylate → H2O + O-Succinylbenzoate  (cytosol)
   Genes: WP_086892492

76. O-succinylbenzoate-CoA ligase, EC 6.2.1.26
   ATP + Coenzyme A + O-Succinylbenzoate → AMP + Diphosphate + O-Succinylbenzoyl-CoA  (cytosol)
   Genes: WP_086892114

77. Uroporphyrinogen-III synthase, EC 4.2.1.75
   Hydroxymethylbilane → H2O + Uroporphyrinogen III  (cytosol)
   Genes: WP_086892137

78. Uroporphyrinogen decarboxylase (uroporphyrinogen III), EC 4.1.1.37
   4 H+ + Uroporphyrinogen III → 4 CO2 + Coproporphyrinogen III  (cytosol)
   Genes: WP_086892134

79. Coproporphyrinogen oxidase (O2 required), EC 1.3.3.3
   Coproporphyrinogen III + 2 H+ + O2 → 2 CO2 + 2 H2O + Protoporphyrinogen IX  (cytosol)
   Genes: WP_086890932

80. Pyridoxine 5-phosphate phosphatase, EC 3.1.3.74
   H2O + Pyridoxine 5'-phosphate → Phosphate + Pyridoxine  (cytosol)
   Genes: WP_086892367 or WP_086892370

81. Pyridoxine kinase, EC 2.7.1.35
   ATP + Pyridoxine → ADP + H+ + Pyridoxine 5'-phosphate  (cytosol)
   Genes: WP_086892367

82. Pyridoxal kinase, EC 2.7.1.35
   ATP + Pyridoxal → ADP + H+ + Pyridoxal 5'-phosphate  (cytosol)
   Genes: WP_086892367

83. Pyridoxal 5-phosphate phosphatase, EC 3.1.3.74
   H2O + Pyridoxal 5'-phosphate → Phosphate + Pyridoxal  (cytosol)
   Genes: WP_086890592 or WP_086892367 or WP_086892370 or WP_086892444

Subsystem: Biosynthesis of cofactors